# C1b-C1c:*-C5a:C5a+O1a-C5a+O1a
KEGG reaction class RC03384 (atom-type changes at the reaction centre, the different atoms and the matched atoms)

## Substrate-product pairs
- Glycerone phosphate / 3-Hydroxy-5-phosphooxypentane-2,4-dione

## Reactions
- Glycerone phosphate + Acetyl-CoA <=> 3-Hydroxy-5-phosphooxypentane-2,4-dione + CoA (R11182)
